Reaction: NDP-glucose:1,4-alpha-D-glucan 4-alpha-D-glucosyltransferase
KEGG reaction R07261

Equation
NDP-glucose + Amylose <=> NDP + Amylose

Compounds
* NDP (C00454, C5H11O10P2R)
* Amylose (C00718, (C6H10O5)n)
* NDP-glucose (C15541, C11H21O15P2R)

Substrate-product pairs
* NDP / NDP-glucose (RC00005)

Enzymes
* NDP-glucose---starch glucosyltransferase (EC 2.4.1.242)

Cross-references
* RHEA: 15876
